CRISPR-associated protein Csy3
KEGG ortholog K19129
Symbol: csy3

## Functional classification
- KEGG Orthology (KO) > Brite Hierarchies > Protein families: signaling and cellular processes > Prokaryotic defense system
- Prokaryotic defense system > CRISPR-Cas system > Type I CRISPR-Cas system > Subtype I-F factors

## References
- Haurwitz RE et al. Csy4 relies on an unusual catalytic dyad to position and cleave CRISPR RNA. EMBO J 31:2824-32 (2012) doi:10.1038/emboj.2012.107
